1,2-dihydro-beta-NAD (cpd35800) in ModelSEED biochemistry

formula C21H27N7O14P2, charge -2, mass 663.43; SMILES NC(=O)C1=CC=CN([C@@H]2O[C@H](COP(=O)([O-])OP(=O)([O-])OC[C@H]3O[C@@H](n4cnc5c(N)ncnc54)[C@H](O)[C@@H]3O)[C@@H](O)[C@H]2O)C1; InChIKey TVJJIHUATXWSJG-NNYOXOHSSA-L

Synonyms: 2-dihydro-beta-nicotinamide adenine dinucleotide; 2-dihydro-nicotinamide adenine dinucleotide; 2DHNAD

MetaCyc CPD-18088; ChEBI 88138

Formed in:
- NAD + Donor-H2 <=> H+ + Acceptor + 1,2-dihydro-beta-NAD (rxn45143)
- NADH <=> 1,2-dihydro-beta-NAD (rxn47022)
Consumed in:
- O2 + H+ + 1,2-dihydro-beta-NAD => NAD + H2O2 (rxn46273)